MIBiG BGC0002400: boleracene

Organism: Brassica oleracea var. oleracea (NCBI taxon 109376)
Biosynthetic class: terpene
Locus: GPC_000001832.1, positions 40080953-40133535. Evidence linking the locus to the compound: Heterologous expression
Annotation: completeness unknown, quality questionable.

Compounds
- boleracene

Genes, in cluster order
- LOC106293690 (XP_013584807.1; 359 aa, + strand): geranylgeranyl pyrophosphate synthase 9, chloroplastic-like. predicted role: biosynthetic, additional
- LOC106293605 (XP_013584735.1; 1407 aa, - strand): uncharacterized protein LOC106293605
- LOC106343250 (XP_013637868.1; 603 aa, + strand): terpenoid synthase 25-like. predicted role: biosynthetic; domains Terpene_synth, Terpene_synth_C

References: PMID 28673978, doi:10.1073/pnas.1705567114, doi:10.1126/science.aau6389